Possible Homo sapiens genes, matched automatically to the figure's text: BAS, POR, CAD

Caption: Regulatory network generated by triple-gene mutual interaction (TGMI) (A) and sparse partial least squares (SPLS) (B) for the Populus trichocarpa lignin biosynthesis pathway using the RNA-seq data generated from developing xylem tissues. The green nodes represent pathway genes. All other nodes are the top 50 transcription factors that have the highest connectivity to pathway genes regardless of their colors. The light coral nodes represent positive known TFs of lignin biosynthesis while the red edges are to show the connections of a true positive known pathway regulator with pathway genes.
Paper: Identification of biological pathway and process regulators using sparse partial least squares and triple-gene mutual interaction. Junyan Hong, et al. Sci Rep. 2021;11:13174. PMC8222328, F4
Pathway figure: Identification of biological pathway and process regulators using sparse partial least squares and triple-gene mutual interaction
